Equation: CDP-2,3-bis-O-(geranylgeranyl)-sn-glycerol + L-serine = archaetidylserine + CMP + H(+)
Participants:
- CDP-2,3-bis-O-(geranylgeranyl)-sn-glycerol [CDP-2,3-bis-O-(geranylgeranyl)-sn-glycerol(2−)]: CHEBI:58838; formula C52H83N3O13P2, charge -2; SMILES CC(C)=CCC/C(C)=C/CC/C(C)=C/CC/C(C)=C/COC[C@@H](COP(=O)([O-])OP(=O)([O-])OC[C@H]1O[C@@H](n2ccc(N)nc2=O)[C@H](O)[C@@H]1O)OC/C=C(\C)CC/C=C(\C)CC/C=C(\C)CCC=C(C)C
- L-serine [L-serine zwitterion]: CHEBI:33384; formula C3H7NO3, charge 0; SMILES [NH3+][C@@H](CO)C(=O)[O-]
- archaetidylserine [2,3-bis-O-(geranylgeranyl)-sn-glycero-3-phospho-L-serine(1−)]: CHEBI:71517; formula C46H77NO8P, charge -1; SMILES CC(C)=CCC/C(C)=C/CC/C(C)=C/CC/C(C)=C/COC[C@@H](COP(=O)([O-])OC[C@H]([NH3+])C(=O)[O-])OC/C=C(\C)CC/C=C(\C)CC/C=C(\C)CCC=C(C)C
- CMP [cytidine 5'-monophosphate(2−)]: CHEBI:60377; formula C9H12N3O8P, charge -2; SMILES Nc1ccn([C@@H]2O[C@H](COP(=O)([O-])[O-])[C@@H](O)[C@H]2O)c(=O)n1
- H(+) [hydron]: CHEBI:15378; formula H, charge 1; SMILES [H+]
Reaction SMILES (left to right): CC(C)=CCC/C(C)=C/CC/C(C)=C/CC/C(C)=C/COC[C@@H](COP(=O)([O-])OP(=O)([O-])OC[C@H]1O[C@@H](N2C=CC(N)=NC2=O)[C@H](O)[C@@H]1O)OC/C=C(\C)CC/C=C(\C)CC/C=C(\C)CCC=C(C)C.[NH3+][C@@H](CO)C(=O)[O-]>>CC(C)=CCC/C(C)=C/CC/C(C)=C/CC/C(C)=C/COC[C@@H](COP(=O)([O-])OC[C@H]([NH3+])C(=O)[O-])OC/C=C(\C)CC/C=C(\C)CC/C=C(\C)CCC=C(C)C.NC1=NC(=O)N([C@@H]2O[C@H](COP(=O)([O-])[O-])[C@@H](O)[C@H]2O)C=C1.[H+]
Status: approved, chemically balanced.

Enzymes curated in Swiss-Prot (1 proteins, 1 organisms):
- Methanothermobacter thermautotrophicus (strain ATCC 29096 / DSM 1053 / JCM 10044 / NBRC 100330 / Delta H) (Methanobacterium thermoautotrophicum): MTH_1027 (O27106; experimental; PMID:12562787)

Literature: PMID:12562787

Enzyme classification: EC 2.7.8.38, archaetidylserine synthase
Cross-references: MetaCyc RXN-9996; KEGG R10255
Rhea entry RHEA:35439.
